Mechanism of GDM exosomes affecting offspring metabolism
The Role of Exosomes in Offspring Metabolic Programming in Gestational Diabetes: Mechanisms and Potential Applications. Jing Zhou, et al. Int J Biol Sci. 2026;22(8). PMC13137964, F3

The mechanism of GDM exosomes affecting offspring metabolism. Maternal exosomes in GDM exert multiple effects on the offspring metabolism. These exosomes enter the fetus through the placenta and then disrupt placental function via trophoblast cells, regulate fetal growth through umbilical vein endothelial cells, and modulate glucose and lipid metabolism by impacting the pancreas, adipose tissue, and liver. Abbreviations: AT-exos: Adipose Tissue-derived Exosomes; CEBPα: CCAAT/Enhancer Binding Protein α; DVL3: Dishevelled Segment Polarity Protein 3; Erk1/2: Extracellular Signal-Regulated Kinases 1 and 2; FABP4: Fatty Acid Binding Protein 4; FAS: Fatty Acid Synthase; FoxO1: Forkhead Box Protein O1; GDM: Gestational Diabetes Mellitus; GLP-1/GLP-1R: Glucagon-like Peptide-1 / GLP-1 Receptor; HSP90AA1: Heat Shock Protein 90 Alpha Family Class A Member 1; ICAM-1: Intercellular Adhesion Molecule 1; IGF pathway: Insulin-like Growth Factor pathway; MEOX2: Mesenchyme Homeobox 2; mTORC1: Mechanistic Target of Rapamycin Complex 1; NOX4: NADPH Oxidase 4; PCYOX1: Prenylcysteine Oxidase 1; PGC-1α: Peroxisome Proliferator-activated Receptor Gamma Coactivator 1-α; PI3K: Phosphoinositide 3-Kinase; PIK3R2: Phosphoinositide-3-Kinase Regulatory Subunit 2; Plin1: Perilipin 1; PPARγ: Peroxisome Proliferator-activated Receptor γ; PYGM: Muscle Glycogen Phosphorylase; SREBP-1: Sterol Regulatory Element-binding Protein 1; UVECs: Umbilical Vein Endothelial Cells; VEGF: Vascular Endothelial Growth Factor; Wnt/β-catenin: Wingless-related Integration site /β-catenin

Possible Homo sapiens genes, matched automatically to the figure's text: NOX4, PYGM, EMD, PIK3R2, ICAM1, MIR1200, MEOX2, ANGPTL2, HSP90AA1, FAS, FOXO1, DVL3, EBP, CTNNB1, FABP4
